Pathway figure: Porphyrias in the Age of Targeted Therapies
Paper: Porphyrias in the Age of Targeted Therapies. Angelika L. Erwin, et al. Diagnostics (Basel). 2021 Oct;11(10):1795. PMC8534485, F1
Text mining of the figure suggests these Homo sapiens genes: ALAS1, ALAS2, PPOX, CPOX, ALAD, UROS, UROD, HMBS, AIP
Text mining of the figure suggests these Mus musculus genes: Alas1, Alas2, Fech, Ppox, Cpox, hcp, Alad, Uros, Urod, Hmbs, Aip

Caption: The heme biosynthetic pathway: Eight enzymatic steps lead to the conversion of succinyl-CoA and glycine to the end product, heme, which is then transported out of the mitochondrion and used for the formation of various hemoproteins. Especially in the liver, heme exerts a negative feedback on the first enzyme of the heme biosynthetic pathway, ALAS1. While ALAS1 is ubiquitously expressed, its isoform, ALAS2, is erythroid specific and is regulated by erythroid-specific transcription factors. Four catalytic reactions of the heme biosynthetic pathway occur in the mitochondrion and the other four steps in the cytosol. Dysfunction of each enzyme (in blue boxes) results in a different type of porphyria (in red boxes) due to accumulation of the different heme precursors and porphyrins in various tissues. Abbreviations: enzymes of the heme biosynthetic pathway: ALAS1/ALAS2, delta-aminolevulinic acid synthase 1/2; ALAD, delta-aminolevulinic acid dehydratase; HMBS, hydroxymethylbilane synthase; UROS, uroporphyrinogen III synthase; UROD, uroporphyrinogen decarboxylase; CPOX, coproporphyrinogen oxidase; PPOX, protoporphyrinogen oxidase; FECH, ferrochelatase. Different types of porphyria: XLP, X-linked protoporphyria; ADP, delta-aminolevulinic acid dehydratase deficiency porphyria; AIP, acute intermittent porphyria; CEP, Congenital erythropoietic porphyria; PCT, porphyria cutanea tarda; HCP, hereditary coproporphyria; VP variegate porphyria; EPP, erythropoietic protoporphyria.
